dre-miR-30d
Danio rerio, miRTarBase

Content: experimentally tested microRNA to target interactions; genes are those of the organism named

Repressed targets with strong evidence (1):
- smo (smoothened, frizzled class receptor): GFP reporter assay, Western blot; PMID 23755189
